UDP-L-rhamnose biosynthesis

Organism: Arabidopsis thaliana
Source: AraCyc 15.0

Identifier: PWY-3261
Pathway class: UDP-sugar Biosynthesis
Part of: UDP-sugars interconversion
Evidence: experimental
References: PMID 15020741, 16766693

Summary:
General Information:

L-Rhamnose is a component of the plant cell wall pectic polysaccharides rhamnogalacturonan I and rhamnogalacturonan II and is also present in diverse secondary metabolites incliding anthocyanins, flavonoids and triterpenoids. Rhamnosyl transferases have been shown to utilize UDP-β-L-rhamnose as the donor substrate [PMID 1939145, 15020741], although in mung bean (Vigna radiata), both dTDP-β-L-Rhamnose and UDP-β-L-rhamnose were reported to act as sugar donors for the rhamnosylation of flavonoids [PMID 13864832]. In general UDP-D-glucose is used in plants rather than dTDP-D-glucose as a precursor in the de novo synthesis of L-rhamnose.

Pathway Characteristics:

Although the biosynthesis of UDP-L-rhamnose from UDP-D-glucose in Arabidopsis is thought to occur in one step through trifunctional enzymes (see reaction UDP-α-D-glucose + H+ + NADPH => UDP-β-L-rhamnose + NADP+ + H2O) [PMID 11554483], a second route has been postulated which presumes two enzymatic steps: first the conversion of UDP-D-glucose into UDP-4-keto-6-deoxy-L-mannose via an unidentified UDP-D-glucose-4,6-dehydratase followed by a final conversion to UDP-L-rhamnose via NRS/ER, an enzyme which has been shown to be able to catalyse in vitro the conversion of UDP-4-keto-6-deoxy-L-mannose into UDP-L-rhamnose [PMID 15020741]. To date RHM1 (a paralog of MUM4 which has been postulated to have the trifunctional activity mention hereabove) has been shown to possess a dehydratase domain that can catalyze the conversion of UDP-D-glucose into the reaction intermediate UDP-4-dehydro-6-deoxy-α-D-glucose; the enzyme could not however be fully expressed in E. coli [PMID 16766693].

Steps:
1. UDP-α-D-glucose => H2O + UDP-4-dehydro-6-deoxy-α-D-glucose (EC 4.2.1.76; UDP-GLUCOSE-46-DEHYDRATASE-RXN)
   enzyme: UDP-glucose 4,6-dehydratase, encoded by RHM1 (AT1G78570.1); evidence: experimental, PMID 16766693
   enzyme: UDP-glucose 4,6-dehydratase, encoded by AT3G14790.2; evidence: computational
2. UDP-4-dehydro-6-deoxy-α-D-glucose <=> UDP-4-dehydro-β-L-rhamnose (EC 5.1.3; RXN-18332)
   enzyme: UDP-4-dehydro-6-deoxy-α-D-glucose 3,5-epimerase, encoded by AT3G14790.2; evidence: computational
3. UDP-4-dehydro-β-L-rhamnose + NADPH + H+ => UDP-β-L-rhamnose + NADP+ (EC 1.1.1; RXN-10740)
   enzyme: UDP-4-keto-rhamnose-4-keto-reductase, encoded by AT3G14790.2; evidence: computational

Genes (4): RHM1, RHM3, NRS/ER, MUM4
